SMC2 (structural maintenance of chromosomes 2)
Signalling relations curated in SPIKE. Organism: Homo sapiens.

Member of: Condensin (complex); Condensin II (complex); Condensin I  (complex)
Upstream: ATR regulates (effect not stated) SMC2 by phosphorylation. QIN [Mu 2007, PMID 17478428]
Upstream: MYC activates (+) SMC2 by transcription regulation. MYC putative target genes [Zeller 2006, PMID 17093053]
Interacts with: TNFRSF10D (IP) [PMID 17353931]; NCAPG (IP) [PMID 17268547]; NCAPG2 (IP) [PMID 17268547]; HLA-A (IP) [PMID 17353931]; RAD21 (Y2H) [PMID 17145710]; IKBKG (Y2H) [PMID 14743216, 17145710]; GSTK1 (IP) [PMID 17353931]; NCAPH2 (IP) [PMID 17268547]; CBX5 (Y2H) [PMID 16847100, 17145710]; DISC1 (Y2H) [PMID 17043677, 17145710]; HLA-B (IP) [PMID 17353931]; SMC4 (Y2H) [PMID 17145710, 17268547]; NCAPH (IP) [PMID 17268547]; PTP4A3 (IP) [PMID 17353931]; CASP4 (IP) [PMID 17353931]; NCAPD2 (IP) [PMID 17268547]